# DYRK1B (dual specificity tyrosine phosphorylation regulated kinase 1B)

Organism: Homo sapiens
Source: Phospho.ELM

Substrates and sites (4):
- CDKN1A (cyclin dependent kinase inhibitor 1A): S153 RQTSMTDFYHSKRRLIFSKRK; PMID 15851482
- DYRK1B (dual specificity tyrosine phosphorylation regulated kinase 1B): Y271 GSSCQLGQRIYQYIQSRFYRS; Y273 SCQLGQRIYQYIQSRFYRSPE; PMID 10910078
- HNF1A (HNF1 homeobox A): S249 AECIQRGVSPSQAQGLGSNLV; PMID 11980910
- SF3B1 (splicing factor 3b subunit 1): T434 IRTPARKLTATPTPLGGMTGF; PMID 16512921
